URB2 (SGD:S000003802)
GO-CAM causal activity model. Organism: Saccharomyces cerevisiae S288C.

Annotated activities:
- URB2 acts in ribosome biogenesis [physical interaction: PMID 15226434]
- URB2 acts in rRNA metabolic process [mutant phenotype: PMID 15242642]
- URB2 has no recorded molecular function [no data found: GO_REF:0000015]
Other statements:
- URB2 (located in nucleolus) [direct assay: PMID 15226434]